Cifenline succinate (USAN)
KEGG drug D01455
Also called: Cibenzoline succinate (JP18); Cibenol (TN); Cipralan (TN)

[Properties]
  Formula: C18H18N2. C4H6O4
  Exact mass: 380.1736
  Mol weight: 380.437

[Efficacy]
  Antiarrhythmic, Sodium channel blocker

[Targets]
  SCN1A
  SCN2A
  SCN3A
  SCN4A
  SCN5A
  SCN8A
  SCN9A
  SCN10A
  SCN11A

[Pathways of the targets]
  Adrenergic signaling in cardiomyocytes (hsa04261)
  Dopaminergic synapse (hsa04728)

[Metabolism]
  Enzyme: CYP2D6, CYP3A4

[Interactions]
  Drug interaction

[Class]
  Cardiovascular agent
  DG01653  Antiarrhythmics
  DG01652  Class I antiarrhythmic agent
  DG01649  Class Ia antiarrhythmic agent
  Metabolizing enzyme substrate
  DG01644  CYP2D6 substrate
  DG01633  CYP3A/CYP3A4 substrate
  DG02913  CYP3A4 substrate

[Classification]
  Anatomical Therapeutic Chemical (ATC) classification > C CARDIOVASCULAR SYSTEM > C01 CARDIAC THERAPY > C01B ANTIARRHYTHMICS, CLASS I AND III > C01BG Other antiarrhythmics, class I and III > C01BG07 Cibenzoline
  Therapeutic category of drugs in Japan > 2  Agents affecting individual organs > 21  Cardiovascular agents > 212  Antiarrhythmic agents > 2129  Others
  Drug groups > Cardiovascular agent > DG01653  Antiarrhythmics > DG01652  Class I antiarrhythmic agent > DG01649  Class Ia antiarrhythmic agent > DG00209  Cibenzoline
  Drug groups > Metabolizing enzyme substrate > DG01644  CYP2D6 substrate > DG00209  Cibenzoline
  Drug groups > Metabolizing enzyme substrate > DG01633  CYP3A/CYP3A4 substrate > DG02913  CYP3A4 substrate > DG00209  Cibenzoline
  Drug classes > Cardiovascular agent > DG01653  Antiarrhythmics
  Target-based classification of drugs > Ion channels > Voltage-gated ion channels > Sodium channels > SCN1A
  Target-based classification of drugs > Ion channels > Voltage-gated ion channels > Sodium channels > SCN2A
  Target-based classification of drugs > Ion channels > Voltage-gated ion channels > Sodium channels > SCN3A
  Target-based classification of drugs > Ion channels > Voltage-gated ion channels > Sodium channels > SCN4A
  Target-based classification of drugs > Ion channels > Voltage-gated ion channels > Sodium channels > SCN5A
  Target-based classification of drugs > Ion channels > Voltage-gated ion channels > Sodium channels > SCN8A
  Target-based classification of drugs > Ion channels > Voltage-gated ion channels > Sodium channels > SCN9A
  Target-based classification of drugs > Ion channels > Voltage-gated ion channels > Sodium channels > SCN10A
  Target-based classification of drugs > Ion channels > Voltage-gated ion channels > Sodium channels > SCN11A
  Drugs listed in the Japanese Pharmacopoeia > Chemicals
  Drug metabolizing enzymes and transporters [br08309.html] > Drug metabolizing enzymes

[Comment]
  Therapeutic category: 2129
  ATC code: C01BG07
  Chemical structure group: DG00209
  Product (DG00209): D01455<JP>

[Cross-references]
  CAS: 100678-32-8
  PubChem: 7848518
  ChEBI: 31396
  LigandBox: D01455
  NIKKAJI: J364.406E
